Increased all-trans retinoic acid concentration leads to Increased, Retinoic Acid Receptor Activation
Key event relationship 3779, AOP-Wiki
Upstream event: Increased all-trans retinoic acid concentration
Downstream event: Increased, Retinoic Acid Receptor Activation

Part of:
- Inhibition of CYP26B1 activity in fetal testis leading to reduced fertility (AOP 400)